NRF2 regulatory mechanisms.A) three reported negative regulatory mechanisms of NRF2
The antioxidant response in Barrett's tumorigenesis: A double-edged sword. Dunfa Peng, et al. Redox Biol. 2021 May;41:101894. PMC7907897, F2

NRF2 regulatory mechanisms.A) three reported negative regulatory mechanisms of NRF2. KEAP1 is the first and major NRF2 negative regulator in cells. In normal condition, KEAP1 binds to NRF2 and connects NRF2 to Cullin3 E3 ubiquitin ligase, leads to NRF2 degradation in proteasome. In addition, GSK-3α/β kinases can phosphorylate NRF2 which lets it binding to β-TrCP-Cul1 ubiquitin ligase, leads to NRF2 degradation in proteasome. HRD1 is a recently identified E3 ubiquitin ligase which targets NRF2 when activated by XBP1 under ER stress. So far, this regulatory pathway has only been reported during liver cirrhosis. B) NRF2 activation mechanisms. When cells are under stresses such as electrophilic stimuli, cysteine molecules in KEAP1 are modified (oxidized) that leads to release of NRF2 from KEAP1-Cul3-mediated ubiquitination. The free and newly-synthesized NRF2 then accumulates and translocates to nucleus and binds to the ARE on its target genes' promotor and activates its target genes. So far, about 250 target genes have been reported involving Phase I-III metabolism, redox regulation, lipid and carbohydrate metabolism, iron/hemo metabolism and many other cellular processes. In addition to this canonic KEAP1 dependent mechanism, many non-canonic mechanisms have been reported. For example, KEAP1 genetic mutations, promoter hypermethylation which inactivate KEAP1, some proteins binding to KEAP1 to interfere with KEAP-NRF2 interaction, such as p62, PALB2. Genetic mutations of NRF2, epigenetic regulation, phosphorylation and SUMOylation of NRF2 itself activate NRF2. Some proteins such as p21, BRCA1 and APE1 have been reported to bind to NRF2 to interfere with NRF2-KEAP1 interaction. Taken together, the NRF2 is a master transcriptional regulator in cellular antioxidant function and other cellular processes. The regulatory mechanisms are complex and context-dependent.

Candidate Homo sapiens genes, from OCR of the figure and alias matching: XBP1, CUL3, CUL1, KEAP1, AKR1C1, GPX4, GPX2, ABCC1, ABCC5, ABCC4, ABCC2, ABCC3, ABCG2, FTH1, ACOX1, LIPH, IDH1, G6PD, GSR, GCLM, ATG5, PSMB5, PSMA1, RAD51, AHR, NOTCH1, MAF, BRCA1, BRCA2, DPP3
